Pathway: fatty acid biosynthesis
Organism: Shewanella denitrificans (strain OS217 / ATCC BAA-1090 / DSM 15013)

Class: Lipid metabolism

Member: Acyl carrier protein, gene acpP (Sden_2292), UniProt Q12LV4
  Location: Cytoplasm
  Function: Carrier of the growing fatty acid chain in fatty acid biosynthesis.
  Evidence for the pathway: by sequence model
Member: 3-hydroxydecanoyl-[acyl-carrier-protein] dehydratase, gene fabA (Sden_2465), UniProt Q12LD1, EC 4.2.1.59, 5.3.3.14
  a (3R)-hydroxyacyl-[ACP] = a (2E)-enoyl-[ACP] + H2O [RHEA:13097]
  (3R)-hydroxydecanoyl-[ACP] = (2E)-decenoyl-[ACP] + H2O [RHEA:41860]
  (2E)-decenoyl-[ACP] = (3Z)-decenoyl-[ACP] [RHEA:23568]
  Location: Cytoplasm
  Evidence for the pathway: by sequence model
Member: Enoyl-[acyl-carrier-protein] reductase [NADH], gene fabV (Sden_2487), UniProt Q12LA9, EC 1.3.1.9
  a 2,3-saturated acyl-[ACP] + NAD(+) = a (2E)-enoyl-[ACP] + NADH + H(+) [RHEA:10240]
  Evidence for the pathway: by sequence model
